# galactan exo-1,6-beta-galactobiohydrolase (non-reducing end)
KEGG ortholog K24100
EC: 3.2.1.213

Functional classification:
* KEGG Orthology (KO) > Not Included in Pathway or Brite > Unclassified: metabolism > Enzymes with EC numbers
* Enzymes > 3. Hydrolases > 3.2  Glycosylases > 3.2.1  Glycosidases, i.e. enzymes that hydrolyse O- and S-glycosyl compounds > 3.2.1.213  galactan exo-1,6-beta-galactobiohydrolase (non-reducing end)

Cross-references:
* CAZy: GH30

References:
* Fujita K et al. Degradative enzymes for type II arabinogalactan side chains in Bifidobacterium longum subsp. longum. Appl Microbiol Biotechnol 103:1299-1310 (2019) doi:10.1007/s00253-018-9566-4
